RHEA:48732: [CysO sulfur-carrier protein]-S-L-cysteine hydrolase

Enzyme classification: EC 3.13.1.6, [CysO sulfur-carrier protein]-S-L-cysteine hydrolase
Equation: [CysO sulfur-carrier protein]-Gly-NH-CH2-C(O)-S-L-Cys + H2O = [CysO sulfur-carrier protein]-C-terminal Gly-Gly + L-cysteine + H(+)
Left side:
- [CysO sulfur-carrier protein]-Gly-NH-CH2-C(O)-S-L-Cys: GENERIC:12207; reactive part C-terminal Gly-NH-CH(2)-C(O)S-L-Cys (CHEBI:90783)
- H2O [water]: CHEBI:15377; formula H2O, charge 0; SMILES O
Right side:
- [CysO sulfur-carrier protein]-C-terminal Gly-Gly: GENERIC:12212; reactive part C-terminal Gly-Gly residue (CHEBI:90778)
- L-cysteine [L-cysteine zwitterion]: CHEBI:35235; formula C3H7NO2S, charge 0; SMILES [NH3+][C@@H](CS)C(=O)[O-]
- H(+) [hydron]: CHEBI:15378; formula H, charge 1; SMILES [H+]
Reaction SMILES (left to right): *NCC(=O)NCC(=O)SC[C@H]([NH3+])C(=O)[O-].[H]O[H]>>*NCC(=O)NCC(=O)[O-].[NH3+][C@@H](CS)C(=O)[O-].[H+]
Status: approved, chemically balanced.
Cross-references: MetaCyc RXN-14567

Enzymes curated in Swiss-Prot (3 proteins, 3 organisms):
- Mycobacterium tuberculosis (strain ATCC 25618 / H37Rv): mec, CysO-cysteine peptidase (P9WHS1; experimental; PMID:16104727)
- Mycobacterium bovis (strain ATCC BAA-935 / AF2122/97): mec, CysO-cysteine peptidase (P64814; by similarity)
- Mycobacterium tuberculosis (strain CDC 1551 / Oshkosh): mec, CysO-cysteine peptidase (P9WHS0; by similarity)

Literature: PMID:16104727
